MNXR175660: UDP-glucose:(2S,5R)-5-O-(beta-D-galactosyl)-5-hydroxy-L-lysine-[procollagen] D-glucosyltransferase

Reaction: UDP + 1,2-D-Glucosyl-5-D-(galactosyloxy)-L-lysine-procollagen = (5R)-5-O-(beta-D-galactosyl)-5-hydroxy-L-lysine residue + UDP-alpha-D-glucose
Not balanced or not checked.
EC numbers: 2.4.1.66 (procollagen glucosyltransferase)

The same reaction in each source database:
- ModelSEED rxn20610 (UDP-glucose:(2S,5R)-5-O-(beta-D-galactosyl)-5-hydroxy-L-lysine-[procollagen] D-glucosyltransferase; PROCOLLAGEN-GLUCOSYLTRANSFERASE-RXN.c; UDP-glucose-collagenglucosyltransferase; UDP-glucose:5-(D-galactosyloxy)-L-lysine-procollagen D-glucosyltransferase; collagen glucosyltransferase; collagen hydroxylysyl glucosyltransferase; galactosylhydroxylysine glucosyltransferase; galactosylhydroxylysyl glucosyltransferase; procollagen glucosyltransferase; uridine diphosphoglucose-collagen glucosyltransferase): PROCOLLAGEN-5-GALACTOSYLOXY-L-LYSINE + UDP-GLUCOSE = UDP + H+ + 1,2-D-Glucosyl-5-D-(galactosyloxy)-L-lysine-procollagen
- ModelSEED rxn42143: UDP-glucose + PROCOLLAGEN-5-GALACTOSYLOXY-L-LYSINE = UDP + H+ + 1,2-D-Glucosyl-5-D-(galactosyloxy)-L-lysine-procollagen
